Organism: Parvibaculum lavamentivorans (strain DS-1 / DSM 13023 / NCIMB 13966)

Member: Elongation factor P, gene efp (Plav_2102), UniProt A7HUY3
  Location: Cytoplasm
  Function: Involved in peptide bond synthesis. Stimulates efficient translation and peptide-bond synthesis on native or reconstituted 70S ribosomes in vitro. Probably functions indirectly by altering the affinity of the ribosome for aminoacyl-tRNA, thus increasing their reactivity as acceptors for peptidyl transferase.
  Evidence for the pathway: by sequence model

Pathway: polypeptide chain elongation (protein biosynthesis) in Parvibaculum lavamentivorans (strain DS-1 / DSM 13023 / NCIMB 13966).
